# Sulfuration: reactions of human microbiome metabolites

Source: MiMeDB, the Microbial Metabolites Database

## Reactions (main precursor => main product)
Thiosulfate => Thiocyanate; enzyme: Thiosulfate sulfurtransferase GlpE; found in 1 microbe, among them Escherichia coli; source PathBank
3-Mercaptopyruvic acid => Hydrogen sulfide; enzyme: 3-mercaptopyruvate sulfurtransferase; found in 1 microbe, among them Escherichia coli; source PathBank
Thiosulfate => Thiocyanate; enzyme: Thiosulfate sulfurtransferase TUM1; found in 1 microbe; source PathBank
L-Cysteine => Hydrogen sulfide; enzyme: 3-mercaptopyruvate sulfurtransferase; found in 4 microbes, among them Escherichia coli, Pseudomonas aeruginosa, Schizosaccharomyces pombe; source RHEA
L-Cysteine => Hydrogen sulfide; enzyme: 3-mercaptopyruvate sulfurtransferase; found in 2 microbes, among them Escherichia coli; source RHEA
di-mu-Sulfido-diiron(1+) => L-Cysteine; enzyme: Probable tRNA sulfurtransferase; found in 287 microbes, among them Methanobrevibacter smithii, Halobacterium salinarum, Desulfurococcus kamchatkensis, Sulfolobus islandicus, Methanothermobacter thermautotrophicus, Archaeoglobus fulgidus, Sulfolobus acidocaldarius, Methanocaldococcus jannaschii, Thermococcus kodakarensis, Methanosarcina mazei, Methanosarcina acetivorans, Pyrobaculum aerophilum, Sulfolobus tokodaii, Thermoplasma volcanium, Sulfolobus solfataricus, Thermoplasma acidophilum, Aeropyrum pernix, Listeria welshimeri, Aeromonas hydrophila, Shewanella sp. ANA-3, Bacillus thuringiensis, Escherichia coli, Yersinia enterocolitica, Shewanella sp. W3-18-1, Shewanella amazonensis, Psychromonas ingrahamii, Marinobacter nauticus, Streptococcus pyogenes, Lactococcus lactis, Streptococcus salivarius, Shewanella baltica, Clostridium thermocellum, Shewanella loihica, thermodenitrificans, Aeromonas salmonicida, Yersinia pestis, Streptococcus suis, mendocina, Shewanella putrefaciens, Staphylococcus aureus, Mycoplasma agalactiae, Clostridium kluyveri, Haemophilus influenzae, Limosilactobacillus reuteri, Klebsiella pneumoniae, Alkaliphilus metalliredigens, Pseudomonas aeruginosa, Actinobacillus succinogenes, pseudotuberculosis, Bacillus cytotoxicus, Vibrio campbellii, amyloliquefaciens, Citrobacter koseri, Streptococcus gordonii, Bacillus pumilus, Shewanella sediminis, Serratia proteamaculans, Shewanella pealeana, Alkaliphilus oremlandii, Lactobacillus helveticus, Lachnoclostridium phytofermentans, Salmonella enterica, Acholeplasma laidlawii, Thermoanaerobacter sp. X514, Thermoanaerobacter pseudethanolicus, Finegoldia magna, Shewanella halifaxensis, Haemophilus somnus, Ureaplasma parvum, Lysinibacillus sphaericus, Streptococcus pneumoniae, Shewanella woodyi, Natranaerobius thermophilus, Limosilactobacillus fermentum, Treponema pallidum, Shigella boydii, Clostridium botulinum, tasmaniensis, Mycoplasma arthritidis, Lactobacillus casei, Proteus mirabilis, Vibrio fischeri, Ureaplasma urealyticum, Aliivibrio salmonicida, Anoxybacillus flavithermus, Bacillus cereus, Escherichia fergusonii, Vibrio splendidus, Shewanella piezotolerans, Halothermothrix orenii, Listeria monocytogenes, Streptococcus uberis, Macrococcus caseolyticus, Streptococcus equi, Brevibacillus brevis, Azotobacter vinelandii, Pseudomonas fluorescens, Bacillus anthracis, Tolumonas auensis, Eubacterium eligens ATCC 27750, Eubacterium rectale, Edwardsiella ictaluri, Geobacillus sp. WCH70, Pectobacterium carotovorum, Bacillus subtilis; source RHEA
Water => Hydrogen Ion; enzyme: tRNA-5-methyluridine(54) 2-sulfurtransferase; found in 1 microbe, among them Thermus thermophilus; source RHEA
Hydrogen sulfide => diphosphate; enzyme: tRNA-5-methyluridine(54) 2-sulfurtransferase; found in 3 microbes, among them Pyrococcus horikoshii, Methanocaldococcus jannaschii, Thermotoga maritima; source RHEA
Adenosine triphosphate => L-Cysteine; enzyme: tRNA-cytidine(32) 2-sulfurtransferase; found in 302 microbes, among them Burkholderia cenocepacia, Aeromonas hydrophila, Shewanella sp. ANA-3, Francisella tularensis, Escherichia coli, Pelobacter carbinolicus, Paracoccus denitrificans, Neisseria meningitidis, Yersinia enterocolitica, Azoarcus sp. BH72, Shewanella sp. W3-18-1, Shewanella amazonensis, Psychromonas ingrahamii, Acidovorax citrulli, Marinobacter nauticus, bacilliformis, Burkholderia mallei, Polaromonas naphthalenivorans, Acidovorax sp. JS42, Verminephrobacter eiseniae, Methylibium petroleiphilum, Shewanella baltica, Acinetobacter baumannii, Actinobacillus pleuropneumoniae, Burkholderia pseudomallei, Rhodobacter sphaeroides, Shewanella loihica, Herminiimonas arsenicoxydans, Burkholderia vietnamiensis, Aeromonas salmonicida, Polynucleobacter necessarius, Yersinia pestis, Stutzerimonas stutzeri, Enterobacter sp. 638, mendocina, Shewanella putrefaciens, Dichelobacter nodosus, Vibrio cholerae, Geobacter uraniireducens, Legionella pneumophila, Haemophilus influenzae, Brucella ovis, Pseudomonas putida, Psychrobacter sp. PRwf-1, Janthinobacterium sp. Marseille, Klebsiella pneumoniae, Sinorhizobium medicae, Pseudomonas aeruginosa, Actinobacillus succinogenes, Marinomonas sp. MWYL1, Ochrobactrum anthropi, pseudotuberculosis, Anaeromyxobacter sp. Fw109-5, Cronobacter sakazakii, Vibrio campbellii, Citrobacter koseri, Shewanella sediminis, Serratia proteamaculans, Shewanella pealeana, Dinoroseobacter shibae, Burkholderia multivorans, Delftia acidovorans, Sorangium cellulosum, Bordetella petrii, Bartonella tribocorum, burnetii, Brucella canis, Salmonella enterica, Acaryochloris marina, Brucella suis, Xanthomonas campestris, Shewanella halifaxensis, Francisella philomiragia, Xylella fastidiosa, Haemophilus somnus, Shewanella woodyi, Leptothrix cholodnii, Burkholderia ambifaria, Cupriavidus taiwanensis, Stenotrophomonas maltophilia, Burkholderia phymatum, Brucella abortus, Xanthomonas oryzae, Burkholderia phytofirmans, Shigella boydii, Ralstonia pickettii, tasmaniensis, Cellvibrio japonicus, Neisseria gonorrhoeae, Anaeromyxobacter sp. K, Geobacter bemidjiensis, Vibrio fischeri, Aliivibrio salmonicida, Coxiella burnetii, Escherichia fergusonii, Anaeromyxobacter dehalogenans, Geobacter sp. FRC-32, Acidovorax ebreus, Brucella melitensis, Azotobacter vinelandii, Pseudomonas fluorescens, Rhizobium sp. NGR234, Tolumonas auensis, Teredinibacter turnerae, Variovorax paradoxus, Pectobacterium carotovorum, Geobacter sp. M21; source RHEA
Hydrogen sulfide => Tetra-mu3-sulfido-tetrairon(2+); enzyme: L-aspartate semialdehyde sulfurtransferase; found in 2 microbes, among them Methanocaldococcus jannaschii, Methanosarcina acetivorans; source RHEA